A KEGG ortholog group

Pathways
ABC transporters (map02010)

Functional classification
KEGG Orthology (KO) > Brite Hierarchies > Protein families: signaling and cellular processes > Transporters
Transporters > ABC transporters, eukaryotic type > Other subfamilies > Other ABC transporters

Name of this ortholog: putative pyoverdin transport system ATP-binding/permease protein
KEGG ortholog K06160
Symbol: pvdE

Genes in model organisms
Pseudomonas aeruginosa PAO1: pvdE

Cross-references
COG: COG4615
TC: 3.A.1.113.2

References
McMorran BJ et al. Characterisation of the pvdE gene which is required for pyoverdine synthesis in Pseudomonas aeruginosa. Gene 176:55-9 (1996) PMID:8918232
Okuda J et al. Complementation of the exoS gene in the pvdE pyoverdine synthesis gene-deficient mutant of Pseudomonas aeruginosa results in recovery of the pvdE gene-mediated penetration through the intestinal epithelial cell barrier but not the pvdE-mediated virulence in silkworms. J Infect Chemother 18:332-40 (2012) doi:10.1007/s10156-011-0340-0
